RAB3A
Organism: Homo sapiens

Complexes listed under this subunit:
Rab3a-Rims2-Rapgef4 complex: RAPGEF3, RAB3A, RAPGEF4, RAB3C, RIMS2 [Compleat; PMID 11056535]